ARHGEF1: pathway-derived functional interactions
Reactome functional interaction network. Organism: Homo sapiens.

ARHGEF1 acts on [activation, catalysis] RAC1, RHOA.
ARHGEF1 acts on [activation] ARHGAP5.
ARHGEF1 acts on [catalysis] RHOB, RHOC.
ARHGEF1 acts on and is acted on by [activation, catalysis] GNAQ.
ARHGEF1 acts on and is inhibited (-) by [activation, inhibition] CDKN1B, TIAM1.
ARHGEF1 is acted on by [activation, same complex, shared input] GNA13.
ARHGEF1 is acted on by [activation] GNA12, GNGT1, WUGSC:H_GS165O14.2.